Pathway: SARS-CoV MAPK PERTURBATION
Organism: Homo sapiens
SIGNOR pathway: SIGNOR-SARS-CoV-MAPK-Pathway

Serine/threonine protein kinases MAPKs are activated following several different environmental stimuli, such as DNA damage, heat shock or pro-inflammatory cytokines. Typically MAPKs, by phosphorylating their protein substrates, regulate numerous crucial cellular processes such as proliferation, apoptosis, and immune response. This pathway describes the activation of p38, ERK, and JNK signalling occurring during Human coronavirus proteins (HCoV) infection. Activated p38 can directly or indirectly phosphorylates a wide variety of substrate proteins, including important transcription factors such as CREB, ATF2, AP1 and CHOP. Several studies have demonstrated p38 activation in Vero E6 cells infected with SARS-CoV. Similar to p38, phosphorylation of ERK and upstream kinases MKK1/2 has been observed in A549 and Vero E6 cells upon SARS-CoV infection. Likewise, phosphorylation of JNK and its upstream kinases MKK4 and MKK7 was observed in Vero E6 cells infected with SARS-CoV. Recent studies have demonstrated the involvement of Growth Factor Receptors signalling in the activation of MAPK signalling cascade during HCoV infection. This pathway also shows how the ectopic expression of HCoV proteins, such as E, N, 3a, 3b, 7a can promote p38, JNK and ERK1/2 activation.

Causal relations, from stimulus to outcome:
1. selumetinib (chemical) [extracellular] down-regulates the activity of ERK1/2 (protein family) by chemical inhibition.
  Evidence (PMID 25487801; Homo sapiens, HuH-7 cell): Inhibitors of MEK1/2 (trametinib) and/or ERK1/2 (selumetinib) had the strongest and most conserved inhibitory activities, suggesting that MEK1/2 and ERK1/2 may have unique capabilities as stand-alone or combinatorial therapies for MERS-CoV infections.
2. SDCBP (Syntenin-1) [extracellular] up-regulates the activity of p38 (protein family) (indirect).
  Evidence (PMID 25122212; Chlorocebus aethiops, Vero cell): Overall, these results support the hypothesis that the interaction of E protein PBM with syntenin facilitates the recruitment of syntenin in the cytosol and leads to p38 MAPK activation.
3. EGF (Pro-epidermal growth factor) [extracellular] up-regulates the activity of EGFR [receptor] by binding.
  Evidence (PMID 12297050; Homo sapiens): Epidermal growth factor (egf) regulates cell proliferation and differentiation by binding to the egf receptor (egfr) extracellular region, comprising domains i-iv, with the resultant dimerization of the receptor tyrosine kinase.
4. TGFB1 (Transforming growth factor beta-1 proprotein) [extracellular] up-regulates the activity of TGFBR1 [receptor] by binding.
  Evidence (PMID 22326956; Homo sapiens): TGF-beta signaling mediates a wide range of biological activities in development and disease. TGF-beta ligands signal through heterodimeric type I and type II receptors (TGF-beta receptor type I [TbetaRI, also known as ALK5 and TGFBR1] and TbetaRII) that are members of the serine/threonine kinase family.
5. IL6 (Interleukin-6) [extracellular] up-regulates Inflammation (phenotype) (indirect).
  Evidence (PMID 18231581; Homo sapiens): Induction and over-production of proinflammatory cytokines and chemokines, such as IL-6, IL-8, TNF-a and INF-c, were considered to be main mediators in the pathogenesis of SARS
6. CCL2 (C-C motif chemokine 2) [extracellular] up-regulates Inflammation (phenotype) (indirect).
  Evidence (PMID 32446778; Homo sapiens): In this scenario,the release by immune effector cells of large amounts of pro-in-flammatory cytokines (IFNα, IFNγ, IL-1β, IL-6, IL-12, IL-18, IL-33,TNFα, TGFβ) and chemokines (CXCL10, CXCL8, CXCL9, CCL2, CCL3,CCL5) precipitates and sustains the aberrant systemic inflammatory response.
7. trametinib (chemical) down-regulates the activity of MEK1/2 (protein family) by chemical inhibition.
  Evidence (PMID 25487801; Homo sapiens, HuH-7 cell): Inhibitors of MEK1/2 (trametinib) and/or ERK1/2 (selumetinib) had the strongest and most conserved inhibitory activities, suggesting that MEK1/2 and ERK1/2 may have unique capabilities as stand-alone or combinatorial therapies for MERS-CoV infections.
8. Host translation inhibitor nsp1 (Replicase polyprotein 1ab, Severe acute respiratory syndrome coronavirus 2) up-regulates Apoptosis (phenotype) (indirect).
  Evidence (PMID 33188728; Homo sapiens, NCI-H1299 cell): We present here data demonstrating that among all viral proteins, Nsp1 causes the most severe viability reduction in the cells of human lung origin. We found that introduction of Nsp1, but not other viral proteins, induced apoptosis in H1299 cells
9. N (Nucleoprotein, Severe acute respiratory syndrome-related coronavirus) increases the expression of ATF2 [nuclear factor] by transcriptional regulation.
  Evidence (PMID 14623261; in vitro): The transcription factors c-Fos, FosB, CREB-1, and ATF2 were all activated by the addition of SARS-CoV N protein to the sample well
10. N (Nucleoprotein, Severe acute respiratory syndrome-related coronavirus) increases the expression of CREB1 [nuclear factor] by transcriptional regulation.
  Evidence (PMID 14623261; in vitro): The transcription factors c-Fos, FosB, CREB-1, and ATF2 were all activated by the addition of SARS-CoV N protein to the sample well
11. N (Nucleoprotein, Severe acute respiratory syndrome-related coronavirus) up-regulates the activity of AP1 (complex) [nuclear factor].
  Evidence (PMID 14623261; Homo sapiens): Taken together, we have shown that the coronavirus N protein can activate AP-1 signal transduction pathway.
12. N (Nucleoprotein, Severe acute respiratory syndrome-related coronavirus) up-regulates the activity of p38 (protein family) (indirect).
  Evidence (PMID 15294014; Chlorocebus aethiops, COS-7 cell): Furthermore, N expression up-regulated the activity of stress-activated protein kinases, namely the JNK and p38 MAPK pathways.
13. N (Nucleoprotein, Severe acute respiratory syndrome-related coronavirus) up-regulates the activity of JNK (protein family) (indirect).
  Evidence (PMID 15294014; Chlorocebus aethiops): Furthermore, N expression up-regulated the activity of stress-activated protein kinases, namely the JNK and p38 MAPK pathways.
14. 3a (ORF3a protein, Severe acute respiratory syndrome-related coronavirus) up-regulates the activity of p38 (protein family) (indirect).
  Evidence (PMID 18632968; Homo sapiens, HuH-7 cell): Severe Acute Respiratory Syndrome Coronavirus 3a Protein Activates the Mitochondrial Death Pathway Through p38 MAP Kinase Activation
15. 3b (ORF3b protein, Severe acute respiratory syndrome-related coronavirus) up-regulates the activity of MAP2K4 (indirect).
  Evidence (PMID 21561061; Homo sapiens): An enhanced phosphorylation of JNK and MEK4 was observed in cells expressing 3b ascompared to control cells expressing GFP
16. 3b (ORF3b protein, Severe acute respiratory syndrome-related coronavirus) up-regulates the activity of AP1 (complex) [nuclear factor] (indirect).
  Evidence (PMID 21561061; Homo sapiens): SARS-CoV Accessory Protein 3b Induces AP-1 TranscriptionalActivity
17. 3b (ORF3b protein, Severe acute respiratory syndrome-related coronavirus) up-regulates the activity of ERK1/2 (protein family) (indirect).
  Evidence (PMID 21561061; Homo sapiens): 3b Augments c-Fos Levels by Activating the ERK Pathway.   An increase of∼2.0-fold inphospho ERK (Thr-202/Tyr-204) levels in 3b-expressing Huh7cells as compared to GFP-transfected control cells (Figure 4a)was observed. This increase in phospho ERK levels was also
18. 3b (ORF3b protein, Severe acute respiratory syndrome-related coronavirus) up-regulates the activity of JNK (protein family) (indirect).
  Evidence (PMID 21561061; Homo sapiens): An enhanced phosphorylation of JNK and MEK4 was observed in cells expressing 3b ascompared to control cells expressing GFP
19. 7a (ORF7a protein, Severe acute respiratory syndrome-related coronavirus) up-regulates the activity of p38 (protein family) (indirect).
  Evidence (PMID 16378980; Homo sapiens, HEK-293 cell): While there is a low level of activated p38 normally found in 293T cells, expression of 7a-protein stimulated larger amounts of activated p38 during the 24-h time course.
20. E (Envelope small membrane protein, Severe acute respiratory syndrome-related coronavirus) up-regulates the activity of SDCBP [extracellular] by relocalization.
  Evidence (PMID 25122212; Chlorocebus aethiops): Overall, these results support the hypothesis that the interaction of E protein PBM with syntenin facilitates the recruitment of syntenin in the cytosol and leads to p38 MAPK activation.
21. E (Envelope small membrane protein, Severe acute respiratory syndrome-related coronavirus) up-regulates the activity of p38 (protein family) (indirect).
  Evidence (PMID 25122212; Mus musculus, lung): Interestingly, an increase in p38 MAPK activation was observed during infection with viruses containing E protein PBM, similarly to what was observed in the lungs of SARS-CoV-infected mice. These results indicated that the E protein PBM is involved in p38 MAPK activation in response to SARS-CoV infection.
22. MAP3K1 (Mitogen-activated protein kinase kinase kinase 1) up-regulates MAP2K6 by phosphorylation at Thr211 (LVDSVAKtIDAGCKP).
  Evidence (PMID 9712898; Homo sapiens): Both wild type and kinase-inactive mutant rip immunoprecipitates can active mkk6 in vitrohe sapks are activated by at least two meks, sapk/erk kinase-1 (sek1, also called mapk-kinase (mkk)) and mkk7
23. MAP3K1 up-regulates the activity of MAP2K4 by phosphorylation at Thr261 (LVDSIAKtRDAGCRP).
  Evidence (PMID 9712898; Homo sapiens): The gck-ctd-mekk1 interaction is sufficiently stable to support mekk1 s phosphorylation of its substrate, sek1
24. EGFR (Epidermal growth factor receptor) [receptor] up-regulates the activity of GRB2 by binding.
  Evidence (PMID 7518560; Mus musculus, NIH-3T3 cell): Erbb1 recruites grb2 through sh2 domain;from these studies, we concluded that grb2 binds directly to the egfr at y-1068, to a lesser extent at y-1086, and indirectly at y-1173. Egfr has six binding sites for the adapter protein grb2, and erbb4 has five, each with different binding strength several tyrosine-based motifs recruit a number of signal transducers to the phosphorylated form of erbb1 such as the adaptor proteins growth-factor-receptor bound-2 (grb2) and src-homology-2-containing (shc).
25. TGFBR1 (TGF-beta receptor type-1) [receptor] up-regulates the activity of TRAF6 by binding.
  Evidence (PMID 18922473; Homo sapiens, HEK-293 cell): We report here that TRAF6 is specifically required for the Smad-independent activation of JNK and p38 and its carboxyl TRAF homology domain physically interacts with TGF-² receptors
26. MAP2K4 (Dual specificity mitogen-activated protein kinase kinase 4) up-regulates the activity of p38 (protein family) by phosphorylation.
  Evidence (PMID 7839144; Chlorocebus aethiops, COS-7 cell): Two human MAP kinase kinases (MKK3 and MKK4) were cloned that phosphorylate and activate p38 MAP kinase.
27. MAP2K4 up-regulates the activity of JNK (protein family) by phosphorylation.
  Evidence (PMID 11062067; Homo sapiens): Here we report that mkk4 shows a striking preference for the tyrosine residue (tyr-185), and mkk7 a striking preference for the threonine residue (thr-183) in three sapk1/jnk1 isoforms tested (jnk1 alpha 1, jnk2 alpha 2 and jnk3 alpha 1).
  Evidence (PMID 21561061; Homo sapiens, HuH-7 cell): Activation of JNK pathway components in 3b-expressing cells was assessed by analyzing levels of active phosphorylated formsof JNK and its upstream kinase MEK4. An enhanced phosphor-ylation of JNK and MEK4 was observed in cells expressing 3b ascompared to control cells expressing GFP
  Evidence (PMID 8974401; Homo sapiens, COS-7 cell): A MAP kinase kinase kinase (MAPKKK), termed ASK1, was identified that activated two different subgroups of MAP kinase kinases (MAPKK), SEK1 (or MKK4) and MKK3/MAPKK6 (or MKK6), which in turn activated stress-activated protein kinase (SAPK, also known as JNK; c-Jun amino-terminal kinase) and p38 subgroups of MAP kinases, respectively.
28. MAP2K6 (Dual specificity mitogen-activated protein kinase kinase 6) up-regulates the activity of p38 (protein family).
  Evidence (PMID 10480932; Homo sapiens): P38 mitogen-activated protein kinase, and its direct activator MKK6 are rapidly activated in response to TGF-beta.
  Evidence (PMID 9430721; Chlorocebus aethiops): The p38 MAP kinase kinase MKK6 is identified as a common activator of p38 alpha, p38 beta 2, and p38 gamma MAP kinase isoforms
29. ERK1/2 (protein family: MAPK3, MAPK1) up-regulates ATF2 [nuclear factor] by phosphorylation at Thr69 (SVIVADQtPTPTRFL).
  Evidence (PMID 20068231; Homo sapiens): Phosphorylation of thr-69 by mapk14 and mapk11, and at thr-71 by mapk1/erk2, mapk3/erk1, mapk11, mapk12 and mapk14 in response to external stimulus like insulin causes increased transcriptional activity.
30. ERK1/2 (protein family) up-regulates AP1 (complex) [nuclear factor] by phosphorylation at Thr325 (TELEPLCtPVVTCTP), Thr232 (GGLPEVAtPESEEAF), Ser374 (PSSDSLSsPTLLAL), Thr331 (CTPVVTCtPSCTAYT).
  Evidence (PMID 12972619; Homo sapiens): In a previous study we have observed that exposure of nih 3t3 cells to pdgf or serum leads to c-fos phosphorylation by erk on specific residues, thr232, thr325, thr331, and ser374, within the cooh-terminal c-fos tad we have recently shown that erk phosphorylates multiple residues within the carboxylterminal transactivation domain (tad) of c-fos, thus resulting in its increased transcriptional activity.
  Evidence (PMID 7816602; Homo sapiens): Phosphorylation of the c-fos and c-jun hob1 motif stimulates its activation capacity here we show that the hob1-containing activation domain of c-fos is stimulated by ha-ras in vivo and phosphorylated by a map kinase family member in vitro and that mutating t232 to ala abolishes both functions.
31. JNK (protein family: MAPK8, MAPK9, MAPK10) up-regulates the activity of AP1 (complex) [nuclear factor] by binding.
  Evidence (PMID 24315690; Homo sapiens): In addition to the possible regulation of the transcription factor c-Jun by phosphorylation via the c-Jun N-terminal kinase (JNK) or the kinases ERK1, ERK2 and GSK3β, further signaling pathways lead to an up-regulation of c-Jun protein and thus AP-1 activity
32. JNK (protein family) up-regulates ATF2 [nuclear factor] by phosphorylation at Thr69 (SVIVADQtPTPTRFL), Thr71 (IVADQTPtPTRFLKN).
  Evidence (PMID 15916964; Homo sapiens): Phosphorylation of atf2 by jnk/p38 on thr69/71 is prerequisite to its transcriptional activities
33. JNK (protein family) up-regulates the activity of BCL2 by phosphorylation at Ser70 (RDPVARTsPLQTPAA).
  Evidence (PMID 11323415; in vitro): JNK1 directly phosphorylates Bcl2 at Ser70 in vitro and co-localizes with Bcl2 in mitochondrial membranes in vivo.
34. p38 (protein family: MAPK13, MAPK12, MAPK11, MAPK14) up-regulates the activity of DDIT3 [nuclear factor] by phosphorylation.
  Evidence (PMID 8650547; in vitro): Stress-Induced Phosphorylation and Activation of the Transcription Factor CHOP (GADD153) by p38 MAP Kinase
35. MEK1/2 (protein family: MAP2K2, MAP2K1) up-regulates ERK1/2 (protein family) by phosphorylation.
  Evidence (PMID 11971971; Homo sapiens): Mapk1 is phosphorylated by map2k1/mek1 and map2k2/mek2 on thr-185 and tyr-187 in response to external stimuli like insulin or ngf. Both phosphorylations are required for activity.
36. ATF2 (Cyclic AMP-dependent transcription factor ATF-2) [nuclear factor] up-regulates IL6 [extracellular] by transcriptional regulation (indirect).
  Evidence (PMID 20086235; Homo sapiens, macrophage): JNK phosphorylates proteins that are part of AP-1, in particular c-Jun and activating transcription factor 2 (ATF-2). With dominant-negative mutants, antisense RNA, inhibitors, and genetic ablation, it has been shown that JNK and c-Jun play a major role in IL-1–induced expression of genes encoding IL-6 and IL-8 and other IL-1–responsive genes
37. ATF2 [nuclear factor] up-regulates Proliferation (phenotype) (indirect).
  Evidence (PMID 22685333): ATF2 contributes to global transcription and the DNA damage response, in addition to specific transcriptional activities that are related to cell development, proliferation and death.
38. CREB1 (Cyclic AMP-responsive element-binding protein 1) [nuclear factor] up-regulates Proliferation (phenotype) (indirect).
  Evidence (PMID 20660310; Mus musculus, lung): Beta-catenin/CBP-driven transcription is critical for maintenance of an undifferentiated/proliferative state
39. AP1 (complex: FOS, JUN) [nuclear factor] up-regulates the activity of CCL2 [extracellular] by transcriptional regulation.
  Evidence (PMID 21561061; Homo sapiens): 3b Potentiates AP-1-Dependent MCP-1 Promoter Activity
40. AP1 (complex) [nuclear factor] up-regulates the activity of Immune_response (phenotype) (indirect).
  Evidence (PMID 21561061; Homo sapiens): AP-1 regulates transcription of many genes involved in viralpathogenesis, including pro-inflammatory and antiviral cytokineslike IL-6,33IL-8,34RANTES,35MCP-1,19interferons,9etc., thatare characteristic of an infection. SARS pathology is the result ofan exacerbated pro-inflammatory immune response by cytokinesin the lungs of patients and in infected animal models.
  Evidence (PMID 31340499; Homo sapiens): AP-1 Transcription Factors as Regulators of Immune Responses in Cancer
41. AP1 (complex) [nuclear factor] up-regulates Proliferation (phenotype) (indirect).
  Evidence (PMID 9878062; Homo sapiens): AP‐1 proteins, including c‐Fos and c‐Jun, are prominent nuclear targets of growth factor induced signaling, making AP‐1 a candidate nuclear effector of growth factor induced proliferation.
42. BCL2 (Apoptosis regulator Bcl-2) down-regulates Apoptosis (phenotype) (indirect).
  Evidence (PMID 1286168; Homo sapiens): Bcl-2 functions to inhibit apoptosis in a variety of in vitro and in vivo experiments, suggesting interference with a central mechanism of apoptosis
43. GRB2 (Growth factor receptor-bound protein 2) up-regulates the activity of SOS1 by relocalization.
  Evidence (PMID 10570290; Homo sapiens, U-937 cell; GRB2 associated guanine nucleotide exchange factor Sos activates Ras through the exchange of GDP for GTP): Grb2 binds and activates sos, which then activates ras, and this activates p110 independently of p85.
44. TRAF6 (TNF receptor-associated factor 6) up-regulates the activity of MAP3K7 by ubiquitination at Lys34 (NFEEIDYkEIEVEEV).
  Evidence (PMID 18758450; Homo sapiens): Intriguingly, TGF-beta-induced TRAF6-mediated Lys 63-linked polyubiquitylation of TAK1 Lys 34 correlates with TAK1 activation. Our data show that TGF-beta specifically activates TAK1 through interaction of TbetaRI with TRAF6, whereas activation of Smad2 is not dependent on TRAF6.
45. DDIT3 (DNA damage-inducible transcript 3 protein) [nuclear factor] up-regulates Apoptosis (phenotype) (indirect).
  Evidence (PMID 31226023; Homo sapiens): ATF4 also induces another bZIP protein C/EBP-homologous protein (CHOP), which is responsible for triggering apoptosis in cells under prolonged ER stress. ATF4 and CHOP further induce growth arrest and DNA damage–inducible protein 34 (GADD34),a regulatory subunit of protein phosphatase 1 (PP1) that dephosphorylates eIF2α. This negative feedback mechanism enables protein synthesis to resume after resolution of ER stress.
46. MAP3K7 (Mitogen-activated protein kinase kinase kinase 7) up-regulates the activity of MAP2K3 by phosphorylation.
  Evidence (PMID 17299140; Mus musculus): Taken together, our data indicate that TAK1 and TAB1 play a pivotal role as upstream signal transducers activating the MKK3-p38 MAPK signaling cascade that leads to the induction of type I collagen expression by TGF-beta(1). In addition, our findings also suggest that TAK1 has a novel function in regulation of the steady-state protein levels of MKK3 and p38 MAPK.
47. SOS1 (Son of sevenless homolog 1) up-regulates KRAS as a guanine nucleotide exchange factor.
  Evidence (PMID 25624485; Homo sapiens; Ras proteins bind GDP/GTP and possess intrinsic GTPase activity.): Because the KRAS-GDP to KRAS-GTP transition catalyzed by the GEF, son of sevenless 1 (SOS1), represents the rate-limiting step for nucleotide exchange, disrupting the activating SOS1/KRAS protein interaction has also been the focus of drug development efforts
48. KRAS (GTPase KRas) up-regulates RAF1 by binding.
  Evidence (PMID 16293107; Homo sapiens): Among other effectors, active ras binds and activates the raf kinase, iniziating a kinase cascade involving serine phosporylation of mek1/2 (mapkk) and tyrosine and threonine phosphorylation of erk1/2. the raf family of proteins (raf-1, a-raf, and b-raf) is serine/threonine kinases that bind to the effector region of ras-gtp, thus inducing translocation of the protein to the plasma membrane. Once there, raf proteins are activated and phosphorylated by different protein kinases.. Association of ras with the mapk kinase kinase, raf, initiates the raf mek erk map kinase cascade.
49. MAP2K3 (Dual specificity mitogen-activated protein kinase kinase 3) up-regulates the activity of p38 (protein family) by phosphorylation.
  Evidence (PMID 7839144; Chlorocebus aethiops, COS-7 cell): Two human MAP kinase kinases (MKK3 and MKK4) were cloned that phosphorylate and activate p38 MAP kinase.
50. RAF1 (RAF proto-oncogene serine/threonine-protein kinase) up-regulates MEK1/2 (protein family) by phosphorylation.
  Evidence (PMID 11018021; Homo sapiens; Catalyzes the concomitant phosphorylation of a threonine and a tyrosine residue in a Thr-Glu-Tyr sequence located in MAP kinases.): The best characterized Raf substrates are MEK1 and MEK2. The activation of MEK1/2 by Raf is required to mediate many of the cellular responses to Raf activation, suggesting that MEK1/2 are the dominant Raf effector proteins.

Genes: 3a, 3b, 7a, ATF2, BCL2, CCL2, CREB1, DDIT3, E, EGF, EGFR, FOS, GRB2, IL6, JUN, KRAS, MAP2K1, MAP2K2, MAP2K3, MAP2K4, MAP2K6, MAP3K1, MAP3K7, MAPK1, MAPK10, MAPK11, MAPK12, MAPK13, MAPK14, MAPK3, MAPK8, MAPK9, N, RAF1, SDCBP, SOS1, TGFB1, TGFBR1, TRAF6, rep